RPB9 (SGD:S000003038)
Organism: Saccharomyces cerevisiae S288C
Type: Gene Ontology causal activity model

Annotated activities:
- RPB9 acts in transcription by RNA polymerase II [mutant phenotype: PMID 17179178]
- RPB9 acts in transcription-coupled nucleotide-excision repair [genetic interaction: PMID 17030604]
- RPB9 acts in maintenance of transcriptional fidelity during transcription elongation by RNA polymerase II [mutant phenotype: PMID 16492753]
- RPB9 acts in transcription initiation at RNA polymerase II promoter [mutant phenotype: PMID 7800482]
- RPB9 has zinc ion binding [automatically integrated combinatorial: PMID 30358795]
Other statements:
- RPB9 (contributes to RNA-directed RNA polymerase activity) [direct assay: PMID 18004386]
- RPB9 (part of RNA polymerase II, core complex) [direct assay: PMID 2186966]